Caption: Endogenous pathway of lipid metabolism.HDL = high-density lipoprotein, apo A = apolipoprotein A, apo C-II = apolipoprotein C-II, apo C-III = apolipoprotein C-III, apo E = apolipoprotein E, VLDL = very-low-density lipoprotein, CE = cholesteryl ester, apo B-100 = apolipoprotein B-100, LPL = lipoprotein lipase, PL = phospholipid, IDL = intermediate-density lipoprotein, LDL = low-density lipoprotein
Paper: Lipids in Children and Links to Adult Vascular Disease. John C Coakley. Clin Biochem Rev. 2018 Aug;39(3):65-76. PMC6370283, F2
Pathway figure: Lipids in Children and Links to Adult Vascular Disease.
